Fatty acid beta-oxidation in Pseudomonas savastanoi pv. phaseolicola (strain 1448A / Race 6) (Pseudomonas syringae pv. phaseolicola (strain 1448A / Race 6))

Class: Lipid metabolism

Member: 3-ketoacyl-CoA thiolase, gene fadA (PSPPH_3209), UniProt Q48GW4, EC 2.3.1.16
  an acyl-CoA + acetyl-CoA = a 3-oxoacyl-CoA + CoA [RHEA:21564]
  Location: Cytoplasm
  Evidence for the pathway: by sequence model
Member: Fatty acid oxidation complex subunit alpha, gene fadB (PSPPH_3210), UniProt Q48GW3, EC 4.2.1.17, 5.1.2.3, 5.3.3.8, 1.1.1.35
  a (3S)-3-hydroxyacyl-CoA + NAD(+) = a 3-oxoacyl-CoA + NADH + H(+) [RHEA:22432]
  a (3S)-3-hydroxyacyl-CoA = a (2E)-enoyl-CoA + H2O [RHEA:16105]
  a 4-saturated-(3S)-3-hydroxyacyl-CoA = a (3E)-enoyl-CoA + H2O [RHEA:20724]
  (3S)-3-hydroxybutanoyl-CoA = (3R)-3-hydroxybutanoyl-CoA [RHEA:21760]
  a (3Z)-enoyl-CoA = a 4-saturated (2E)-enoyl-CoA [RHEA:45900]
  a (3E)-enoyl-CoA = a 4-saturated (2E)-enoyl-CoA [RHEA:45228]
  Function: Involved in the aerobic and anaerobic degradation of long-chain fatty acids via beta-oxidation cycle. Catalyzes the formation of 3-oxoacyl-CoA from enoyl-CoA via L-3-hydroxyacyl-CoA. It can also use D-3-hydroxyacyl-CoA and cis-3-enoyl-CoA as substrate.
  Evidence for the pathway: by sequence model
